# Ferrochelatase, mitochondrial (gene FECH, UniProt P22600, BMDBP00067)

Organism: Bos taurus
Type: enzyme
EC: 4.98.1.1
General function: Coenzyme transport and metabolism
Specific function: Catalyzes the ferrous insertion into protoporphyrin IX.

## Reactions
Protoporphyrin IX + Iron => Heme + 2 Hydrogen

## Associated metabolites
Protoporphyrin IX; Iron; Heme; Nitric oxide

## Pathways
Porphyrin Metabolism (SMP0087243); Porphyrin-containing compound metabolism; Protoheme biosynthesis; Protoheme from protoporphyrin-IX: step 1/1